Pathway figure: Life Cycle of the Phagosome
Paper: Examining the Underappreciated Role of S-Acylated Proteins as Critical Regulators of Phagocytosis and Phagosome Maturation in Macrophages. Charneal L. Dixon, et al. Front Immunol. 2021;12:659533. PMC8047069, Figure 2
Automatic matches of the figure's words to Homo sapiens gene names (unchecked): EEA1, PI3, ARL8B

Caption: Life Cycle of the Phagosome. Phagosomes are formed on demand when professional phagocytes encounter target particles such as, opsonized bacteria or apoptotic cells. Following internalization of a phagocytic target, the nascent phagosome is transformed into a microbiocidal vacuole through successive fusion and fission events within the endocytic pathway. During this maturation process, the lumen of the phagosome is acidified by the action of v-ATPase, and also acquires hydrolases and other antimicrobial proteins. Key steps in the maturation process include the conversion from a Rab5-positive early phagosome to a Rab7-positive late phagosome; the acquisition of LAMP and v-ATPase; the conversion of PI3P to PI3,5P2; and the appearance of PI4P. Once the particle within the phagolysosome has been degraded, PI4P- and Arl8b-dependent membrane tubulation and budding events breakdown the organelle, reforming lysosomes consumed in the maturation process. EEA1, early endosomal antigen 1; LAMP, lysosome-associated membrane protein; PI3P, phosphatidylinositol 3-phosphate; PI3,5P2, phosphatidylinositol 3,5- bisphosphate; PI4P, phosphatidylinositol 4-phosphate; Arl8b, ADP-ribosylation factor-like protein 8B.
